L-histidine biosynthesis in Staphylococcus aureus (strain JH9)

Class: Amino-acid biosynthesis

Sub-pathway: L-histidine from 5-phospho-alpha-D-ribose 1-diphosphate
Step 1 of 9: ATP phosphoribosyltransferase, gene hisG (SaurJH9_2703), UniProt A5IWA6, EC 2.4.2.17
  1-(5-phospho-beta-D-ribosyl)-ATP + diphosphate = 5-phospho-alpha-D-ribose 1-diphosphate + ATP [RHEA:18473]
  Location: Cytoplasm
  Evidence for the pathway: by sequence model
Step 4 of 9: 1-(5-phosphoribosyl)-5-[(5-phosphoribosylamino)methylideneamino] imidazole-4-carboxamide isomerase, gene hisA (SaurJH9_2698), UniProt A5IWA1, EC 5.3.1.16
  1-(5-phospho-beta-D-ribosyl)-5-[(5-phospho-beta-D-ribosylamino)methylideneamino]imidazole-4-carboxamide = 5-[(5-phospho-1-deoxy-D-ribulos-1-ylimino)methylamino]-1-(5-phospho-beta-D-ribosyl)imidazole-4-carboxamide [RHEA:15469]
  Location: Cytoplasm
  Evidence for the pathway: by sequence model
Step 5 of 9: Imidazole glycerol phosphate synthase subunit HisF, gene hisF (SaurJH9_2697), UniProt A5IWA0, EC 4.3.2.10
  5-[(5-phospho-1-deoxy-D-ribulos-1-ylimino)methylamino]-1-(5-phospho-beta-D-ribosyl)imidazole-4-carboxamide + L-glutamine = D-erythro-1-(imidazol-4-yl)glycerol 3-phosphate + 5-amino-1-(5-phospho-beta-D-ribosyl)imidazole-4-carboxamide + L-glutamate + H(+) [RHEA:24793]
  Location: Cytoplasm
  Evidence for the pathway: by sequence model
Step 6 of 9: Imidazoleglycerol-phosphate dehydratase, gene hisB (SaurJH9_2700), UniProt A5IWA3, EC 4.2.1.19
  D-erythro-1-(imidazol-4-yl)glycerol 3-phosphate = 3-(imidazol-4-yl)-2-oxopropyl phosphate + H2O [RHEA:11040]
  Location: Cytoplasm
  Evidence for the pathway: by sequence model
Step 7 of 9: Histidinol-phosphate aminotransferase, gene hisC (SaurJH9_0747), UniProt A5IQS7, EC 2.6.1.9
  L-histidinol phosphate + 2-oxoglutarate = 3-(imidazol-4-yl)-2-oxopropyl phosphate + L-glutamate [RHEA:23744]
  Cofactors: pyridoxal 5'-phosphate
  Evidence for the pathway: by sequence model
